8-choloroquinoline (cpd31700) in ModelSEED biochemistry

formula C9H6ClN, charge 0, mass 163.606; SMILES Clc1cccc2cccnc12; InChIKey RUSMDMDNFUYZTM-UHFFFAOYSA-N

Synonyms: 8-chloroquinoline

MetaCyc CPD-15139; ChEBI 48985

Consumed in:
- H2O + Acceptor + 8-choloroquinoline <=> Donor-H2 + 8-chloroquinolin-2(1H)-one (rxn46968)
- H2O + Sulfur-Acceptors + 8-choloroquinoline <=> 2 H+ + Donor-H2 + 8-chloroquinolin-2(1H)-one (rxn49724)